Organism: Mus musculus
Assembly: Heteropentamer

Components:
Gabrg2 (Gamma-aminobutyric acid receptor subunit gamma-2, UniProt P22723), 1 copy
Gabrb3 (Gamma-aminobutyric acid receptor subunit beta-3, UniProt P63080), 2 copies
Gabra5 (Gamma-aminobutyric acid receptor subunit alpha-5, UniProt Q8BHJ7), 2 copies

Ligands: Gamma-aminobutyric acid (CHEBI:16865)
Rhea reactions: RHEA:29823
Evidence: biological system reconstruction evidence based on orthology evidence used in manual assertion (ECO:0005544)
References: PMID 34417930, PMID 18790874

Complex: GABA-A receptor, alpha5-beta3-gamma2
Complex Portal accession: CPX-2984
Also called: GABA-A receptor alpha5-beta3-gamma2; GABRA5-GABRB3-GABRG2 receptor; GABA-A (a5-b3-g2) receptor; Gamma-aminobutyric acid (GABA-A) receptor

Ligand-gated chloride channel which acts as the main driver of fast inhibitory neurotransmission in the nervous system. GABA (CHEBI:16865), the major inhibitory neurotransmitter in the vertebrate brain, mediates neuronal inhibition by binding to the GABA/benzodiazepine receptor and opening a chloride ion-selective pore. GABA-A receptors assemble in specific combinations of receptor subunits from a pool of nineteen in a cell-type specific manner, giving rise to receptors with distinct distributions and functions in both physiological and disease states. Their many allosteric sites, which bind compounds with anticonvulsant, anti-anxiety, analgesic, sedative and anaesthetic properties make GABA-A receptors attractive drug targets.

Properties: Receptor components comprise an extracellular domain (ECD) rich in beta-sheets, a transmembrane domain (TMD) consisting of four alpha helices, and two intracellular, unstructured loops; a short M1-2 and a longer M3-4 loop, connecting the alpha-helices. The ECDs harbor the sites for the natural agonist GABA and drugs, such as benzodiazepines, while the TMD hosts the binding site for allosteric modulators such as endogenous neurosteroids.

Gene Ontology: gamma-aminobutyric acid signaling pathway (GO:0007214); GABA-A receptor complex (GO:1902711); GABA-A receptor activity (GO:0004890); benzodiazepine receptor activity (GO:0008503); chloride channel activity (GO:0005254)